Pathway: terpenoid biosynthesis
Organism: Zea mays subsp. huehuetenangensis (San Antonio Huista teosinte)

Class: Secondary metabolite biosynthesis

Member: (E)-beta-farnesene synthase, UniProt C7E5V8, EC 4.2.3.47
  (2E,6E)-farnesyl diphosphate = (E)-beta-farnesene + diphosphate [RHEA:27425] PMID:19646721
  Cofactors: Mg(2+), Co(2+), Mn(2+)
  Location: Cytoplasm
  Function: Sesquiterpene cyclase catalyzing the production of beta-farnesene and alpha-bergamotene in equal amounts from farnesyl diphosphate. Involved in indirect defense by producing volatile signals attracting natural enemies of herbivores.
